Causal activity model. Organism: Caenorhabditis elegans.

1. proton channel activity, enabled by otpl-5 [PMID 29371428]
   occurs in: plasma membrane [PMID 29371428]
   part of: proton transmembrane transport [PMID 29371428]

Gene products: otpl-5

Model: C. elegans otpl-5